Rad9b (MGI:MGI:2385231)
GO-CAM causal activity model. Organism: Mus musculus.

Other statements:
- Rad9b (located in nucleus) [PMID 14500360]